GMP biosynthesis via salvage pathway in Salmonella agona (strain SL483)

Class: Purine metabolism

Sub-pathway: GMP from guanine
Step 1 of 1: Xanthine-guanine phosphoribosyltransferase, gene gpt (SeAg_B0351), UniProt B5EWK0, EC 2.4.2.-, 2.4.2.22
  guanine + 5-phospho-alpha-D-ribose 1-diphosphate => GMP + diphosphate [RHEA:25424]
  xanthine + 5-phospho-alpha-D-ribose 1-diphosphate => XMP + diphosphate [RHEA:10800]
  hypoxanthine + 5-phospho-alpha-D-ribose 1-diphosphate => IMP + diphosphate [RHEA:17973]
  Cofactors: Mg(2+)
  Location: Cell inner membrane; Peripheral membrane protein
  Function: Purine salvage pathway enzyme that catalyzes the transfer of the ribosyl-5-phosphate group from 5-phospho-alpha-D-ribose 1-diphosphate (PRPP) to the N9 position of the 6-oxopurines guanine and xanthine to form the corresponding ribonucleotides GMP (guanosine 5'-monophosphate) and XMP (xanthosine 5'-monophosphate), with the release of PPi. To a lesser extent, also acts on hypoxanthine.
  Evidence for the pathway: by sequence model
